Text mining of the figure suggests these Homo sapiens genes: CASP5, CASP4, CASP8, CASP14, CASP3, CASP7, CASP6, CASP12, CASP2, CASP9, CASP10, CASP1, TP53

Caption: Potential activity pathways for apoptosis induction resulting from cereal phenolic compound exposure (↓ downregulation, ↑ upregulation, Caspase (Cas), pro-apoptotic protein (Pro-AP), anti-apoptotic protein (anti-AP)). Modified from Rao, et al. [].
Paper: Apoptosis Induction Pathway in Human Colorectal Cancer Cell Line SW480 Exposed to Cereal Phenolic Extracts. Shiwangni Rao, et al. Molecules. 2019 Jul;24(13):2465. PMC6651285, F5
Pathway figure: Activity pathways for apoptosis induction resulting from cereal phenolic compound exposure (↓ downregulation, ↑ upregulation, Caspase (Cas), pro-apoptotic protein (Pro-AP), anti-apoptotic protein (anti-AP))
